White Paper: Mimetics of Class 2 Tumor Suppressor Proteins as Novel Drug Candidates for Personalized Cancer Therapy
White Paper: Mimetics of Class 2 Tumor Suppressor Proteins as Novel Drug Candidates for Personalized Cancer Therapy. Edgar Dahl, et al. Cancers (Basel). 2022 Sep;14(18):4386. PMC9496810, F7

Secondary assay for the primary SFRP1 mimetic hits analyzing activity as Wnt pathway antagonist. The Wnt-reporter cell line LEADING LIGHT® (Enzo Life Sciences, Farmingdale, NY, USA) expresses luciferase upon stimulation of the Wnt pathway after the addition of recombinant Wnt3a as a Wnt signaling ligand. Candidate SFRP1 mimetic hits might inhibit the Wnt signaling pathway at different levels, which should result in inhibition of the luciferase-induced luminescence.

Text mining of the figure suggests these Homo sapiens genes: LRP6, LRP5, APC, CTNNB1
Text mining of the figure suggests these Mus musculus genes: Lrp6, Lrp5, Apc, Ctnnb1
